Organism: Streptococcus pneumoniae (strain ATCC BAA-255 / R6)

Sub-pathway: D-glyceraldehyde 3-phosphate and acetaldehyde from 2-deoxy-alpha-D-ribose 1-phosphate
Step 1 of 2: Phosphopentomutase, gene deoB (spr0732), UniProt Q8DQD0, EC 5.4.2.7
  2-deoxy-alpha-D-ribose 1-phosphate = 2-deoxy-D-ribose 5-phosphate [RHEA:27658]
  alpha-D-ribose 1-phosphate = D-ribose 5-phosphate [RHEA:18793]
  Cofactors: Mn(2+)
  Location: Cytoplasm
  Function: Isomerase that catalyzes the conversion of deoxy-ribose 1-phosphate (dRib-1-P) and ribose 1-phosphate (Rib-1-P) to deoxy-ribose 5-phosphate (dRib-5-P) and ribose 5-phosphate (Rib-5-P), respectively.
  Evidence for the pathway: by sequence model
Step 2 of 2: Deoxyribose-phosphate aldolase, gene deoC (spr0745), UniProt Q8DQC4, EC 4.1.2.4
  2-deoxy-D-ribose 5-phosphate = D-glyceraldehyde 3-phosphate + acetaldehyde [RHEA:12821]
  Location: Cytoplasm
  Function: Catalyzes a reversible aldol reaction between acetaldehyde and D-glyceraldehyde 3-phosphate to generate 2-deoxy-D-ribose 5-phosphate.
  Evidence for the pathway: by sequence model

Pathway: 2-deoxy-D-ribose 1-phosphate degradation (carbohydrate degradation) in Streptococcus pneumoniae (strain ATCC BAA-255 / R6).
